Pathway: biotin biosynthesis
Organism: Erythrobacter litoralis (strain HTCC2594)

Class: Cofactor biosynthesis

Sub-pathway: biotin from 7,8-diaminononanoate
Step 2 of 2: Biotin synthase, gene bioB (ELI_04920), UniProt Q2NB65, EC 2.8.1.6
  (4R,5S)-dethiobiotin + (sulfur carrier)-SH + 2 reduced [2Fe-2S]-[ferredoxin] + 2 S-adenosyl-L-methionine = (sulfur carrier)-H + biotin + 2 5'-deoxyadenosine + 2 L-methionine + 2 oxidized [2Fe-2S]-[ferredoxin] [RHEA:22060]
  Cofactors: [4Fe-4S] cluster, [2Fe-2S] cluster
  Evidence for the pathway: by sequence model
